Cobalt-precorrin 5 (cpd08371) in ModelSEED biochemistry

formula C45H46CoN4O16, charge -6, mass 958.0; SMILES CC1OC(=O)C[C@@]2(C)[C@H](CCC(=O)[O-])C3=NC12C1=N/C(=C\C2=N[C@@](C)(CC4=C(CCC(=O)[O-])[C@](C)(CC(=O)[O-])/C(=C/3)[N]4[Co+])C(CC(=O)[O-])=C2CCC(=O)[O-])[C@](C)(CCC(=O)[O-])C1CC(=O)[O-]; InChIKey QBMSBXKEDANNJW-SFMCHCFXSA-H

KEGG C11541; BiGG copre5

Formed in:
- S-Adenosyl-L-methionine + H+ + Cobalt-precorrin 4 <=> S-Adenosyl-homocysteine + Cobalt-precorrin 5 (rxn04048, EC 2.1.1.133)
Consumed in:
- H2O + S-Adenosyl-L-methionine + Cobalt-precorrin 5 <=> S-Adenosyl-homocysteine + 2 H+ + Acetaldehyde + Cobalt-precorrin 6 (rxn04049, EC 2.1.1.-)
- H2O + Cobalt-precorrin 5 <=> Acetaldehyde + Cobalt-precorrin 5B (rxn07586, EC 3.7.1.12)